NCL (Homo sapiens): relations recorded in Comparative Toxicogenomics Database
Pathway Commons computed the links between genes from records about chemicals. Many just mean that two genes share a chemical or a treatment in the cited papers.

NCL changes the state of GADD45A [PMID 25561743].
NCL controls expression of GADD45A [PMID 25561743].
NCL has its expression controlled by FGF2 [PMID 37664457]; NAT10 [PMID 35877022].
NCL has its state changed by CYP2A6 [PMID 11376561, 17169984, 18212800]; IFNA1 [PMID 16568373, 17169984]; IFNA13 [PMID 16568373, 17169984]; IFNG [PMID 16568373, 17169984]; OGA; TNFSF10 [PMID 11750847, 17169984].
NCL is affected by (Z)-3-butylidenephthalide [PMID 23770345]; 17beta-estradiol [PMID 16514628, 27026707, 31614463]; 17beta-hydroxy-17-methylestra-4,9,11-trien-3-one [PMID 17220478]; 3',5'-cyclic UMP; 5-fluorouracil [PMID 17169984]; Arsenic [PMID 19818359, 25304211]; Arsenic Trioxide [PMID 15894607]; Bisphenol B [PMID 34186270]; Cuprizon [PMID 34122009]; FR900359 [PMID 37730182]; N-methyl-4-phenylpyridinium [PMID 24675778]; Resveratrol [PMID 23557933]; acrolein [PMID 32699268]; afimoxifene [PMID 16514628]; aflatoxin B1 [PMID 28458013]; all-trans-retinoic acid [PMID 15894607]; alpha-pinene [PMID 32699268]; arsenic trichloride [PMID 16421274]; atrazine [PMID 22378314]; benzo[a]pyrene [PMID 27901495]; bisphenol A [PMID 29275510, 31601247, 33221593, 34186270, 37567409]; bisphenol F [PMID 34186270]; butanal [PMID 26079696]; caffeine [PMID 31195006, 35688186]; cannabidiol [PMID 27918106, 30096889].
NCL is affected by chloropicrin [PMID 26352163]; cisplatin [PMID 27594783]; cobalt dichloride [PMID 19320972, 19376846]; copper(II) oxide [PMID 25470785]; coumarin [PMID 35688186]; cyclosporin A [PMID 19770486, 22147139]; disodium selenite [PMID 18175754]; dopamine [PMID 24675778]; doxorubicin [PMID 29803840]; enzyme inhibitor [PMID 23301498]; fulvestrant [PMID 16514628, 31601247]; hydrogen peroxide [PMID 20044591]; ivermectin [PMID 32959892]; methotrexate [PMID 24449571]; methyl methanesulfonate [PMID 23649840]; ozone [PMID 32699268]; paracetamol [PMID 22230336]; raloxifene hydrochloride [PMID 16514628]; ribonucleotide; sodium arsenite [PMID 25561743]; tanespimycin [PMID 31370342]; temozolomide [PMID 31758290]; trichloroethene [PMID 26018768]; valproic acid [PMID 15901671, 17381134, 29154799]; volatile organic compound [PMID 32699268].
NCL is in a complex with GADD45A; NDRG1.